LTBP3
Organism: Homo sapiens
Protein name: Latent-transforming growth factor beta-binding protein 3

Receptors in cell-cell communication lists:
ITGB5 (Integrin beta-5): listed by CellTalkDB, Cellinker (via LIANA), ConnectomeDB2025, EMBRACE (via LIANA), LIANA consensus, LRdb, NicheNet v2, OmniPath ligrecextra, Ramilowski 2015, connectomeDB2020, iTALK; secreted ligand; literature supported; PMID 12358597